# hsa-miR-6512-5p

Organism: Homo sapiens
Source: miRTarBase
Content: experimentally tested microRNA to target interactions; genes are those of the organism named

Weak evidence from HITS-CLIP, PMID 19536157 (4):
CD244 RBM28 ZNF224 TENT5A

Weak evidence from HITS-CLIP, PMID 23313552 (6):
ASXL2, EOGT, NT5DC3, PLXNA3, SRSF2, VKORC1L1

Weak evidence from HITS-CLIP, PMID 23824327 (11):
- UCHL5 (ubiquitin C-terminal hydrolase L5)
- RSF1 (remodeling and spacing factor 1)
- SAMD5 (sterile alpha motif domain containing 5)
- POU2F2 (POU class 2 homeobox 2)
- FAM20B (FAM20B glycosaminoglycan xylosylkinase)
- LINC02898 (long independently transcribed non-coding RNA 2898)
- PUS3 (pseudouridine synthase 3)
- ZNF431 (zinc finger protein 431)
- BTG1 (BTG anti-proliferation factor 1)
- MACC1 (MET transcriptional regulator MACC1)
- FOXK2 (forkhead box K2)

Weak evidence from HITS-CLIP, PMID 27418678 (3):
- ARID1A (AT-rich interaction domain 1A)
- EAF1 (ELL associated factor 1)
- ZNF573 (zinc finger protein 573)

Weak evidence from PAR-CLIP, HITS-CLIP, PMID 21572407 (2):
WEE1 TMEM245

Weak evidence from PAR-CLIP, PMID 20371350 (6):
- MYBL1 (MYB proto-oncogene like 1)
- SFT2D2 (SFT2 domain containing 2)
- TASOR2 (transcription activation suppressor family member 2)
- ZNF189 (zinc finger protein 189)
- ZNF350 (zinc finger protein 350)
- ZNF460 (zinc finger protein 460)

Weak evidence from PAR-CLIP, PMID 21572407 (8):
CREBBP, NDUFB5, NFAT5, PAWR, SACS, TMTC3, TNRC6C, TVP23C

Weak evidence from PAR-CLIP, PMID 22012620 (6):
FIGN, TAF1D, ATP6V1C1, PAK2, SYNM, CADM1

Weak evidence from PAR-CLIP, PMID 22100165 (3):
KATNAL1, HEY2, RABGEF1

Weak evidence from PAR-CLIP, PMID 22291592 (2):
- SPRY1 (sprouty RTK signaling antagonist 1)
- ASB7 (ankyrin repeat and SOCS box containing 7)

Weak evidence from PAR-CLIP, PMID 23446348 (9):
ENPP6, FAM241A, GPR137C, LDHD, MBNL3, RAB32, SERBP1, ZNF703, ZNF711

Weak evidence from PAR-CLIP, PMID 23592263 (5):
F11R, GUCY1A2, MIDEAS, PTEN, TRPS1

Weak evidence from PAR-CLIP, PMID 26701625 (3):
NFIC VGLL2 G3BP1

Weak evidence from PAR-CLIP, PMID 27292025 (3):
ANKRD62 MRE11 MTRNR2L10
